# 2,3-bisphosphoglycerate-dependent phosphoglycerate mutase (gene GPMA, UniProt C0MCW5, HMDBP13220); also called BPG-dependent PGAM, PGAM, Phosphoglyceromutase, dPGM

Organism: Streptococcus equi subsp. zooepidemicus H70
EC: 5.4.2.11
Specific function: Catalyzes the interconversion of 2-phosphoglycerate and 3-phosphoglycerate.
Domains: PGAM (PF00300)

## Pathways
Biosynthesis of amino acids (map01230); Biosynthesis of secondary metabolites (map01110); Carbon metabolism (map01200); Glycine, serine and threonine metabolism (map00260); glycolysis; Glycolysis / Gluconeogenesis (map00010); Methane metabolism (map00680); Microbial metabolism in diverse environments (map01120)

## Gene Ontology
Biological process: gluconeogenesis; glycolysis
Molecular function: 2,3-bisphosphoglycerate-dependent phosphoglycerate mutase activity

## References
PMID 19325880